A KEGG ortholog group

[Functional classification]
  KEGG Orthology (KO) > Brite Hierarchies > Protein families: genetic information processing > Membrane trafficking
  KEGG Orthology (KO) > Brite Hierarchies > Protein families: signaling and cellular processes > GTP-binding proteins
  Membrane trafficking > Endosome - Golgi transport > Rab GTPases and associated proteins > Rab GTPases
  GTP-binding proteins > Small (monomeric) G-proteins > Rab Family > Rab6/41 [OT]

The ortholog described above: Ras-related protein Rab-6C
KEGG ortholog K07895
Symbol: RAB6C

[Genes in model organisms]
  Homo sapiens (human): RAB6D, RAB6C

[References]
  Tian K et al. Methylation of WTH3, a possible drug resistant gene, inhibits p53 regulated expression. BMC Cancer 8:327 (2008) doi:10.1186/1471-2407-8-327
